Acute Myeloid Leukemia
Key event 1955, AOP-Wiki

Level of organisation: Individual

Part of:
- Deposition of Energy by Ionizing Radiation leading to Acute Myeloid Leukemia (AOP 432, as adverse outcome)